Reaction: ubiquinol-10 (MNXM1108515) + orotate (MNXM235) = ubiquinone-10 (MNXM1364539) + (S)-dihydroorotate (MNXM252)
Mass and charge balanced.
Compounds:
- ubiquinol-10 (MNXM1108515; chebi:64183), C59H92O4, charge 0, SMILES COC1=C(O)C(C)=C(C/C=C(\C)CC/C=C(\C)CC/C=C(\C)CC/C=C(\C)CC/C=C(\C)CC/C=C(\C)CC/C=C(\C)CC/C=C(\C)CC/C=C(\C)CCC=C(C)C)C(O)=C1OC
- orotate (MNXM235; chebi:30839), C5H3N2O4, charge -1, SMILES O=C1C=C(C(=O)[O-])NC(=O)N1
- ubiquinone-10 (MNXM1364539; chebi:46245), C59H90O4, charge 0, SMILES COC1=C(OC)C(=O)C(C/C=C(\C)CC/C=C(\C)CC/C=C(\C)CC/C=C(\C)CC/C=C(\C)CC/C=C(\C)CC/C=C(\C)CC/C=C(\C)CC/C=C(\C)CCC=C(C)C)=C(C)C1=O
- (S)-dihydroorotate (MNXM252; chebi:30864), C5H5N2O4, charge -1, SMILES O=C1C[C@@H](C(=O)[O-])NC(=O)N1

The same reaction in each source database:
- ModelSEED: S-Dihydroorotate + Ubidecarenone = Orotate + ubiquinol(10)

Names: (S)-dihydroorotate:quinone oxidoreductase; (S)-dihydroorotate:(acceptor) oxidoreductase; (S)-dihydroorotate:acceptor oxidoreductase; DHOD (ambiguous); DHODH; DHODase (ambiguous); DHOdehase (ambiguous); DIHYDROOROTATE-DEHYDROGENASE-RXN.c.metaexp.CPD-9958_UBIQUINONE-10; dihydroorotate dehydrogenase; dihydroorotate dehydrogenase (quinone); dihydroorotate:ubiquinone oxidoreductase; DIHYDROOROTATE-DEHYDROGENASE-RXN.p.metaexp.CPD-9958_UBIQUINONE-10; DIHYDROOROTATE-DEHYDROGENASE-RXN.w.chlamyexp.CPD-9958_UBIQUINONE-10
EC numbers: 1.3.5.2 (dihydroorotate dehydrogenase (quinone))
Source identifiers: ModelSEED rxn36699, ModelSEED rxn36704, ModelSEED rxn38871
MetaNetX MNXR181983
